A glycan

Properties:
Mass: 894.8
Composition: (Gal)2 (GalNAc)1 (GlcNAc)1 (LFuc)1

This glycan is (Gal)2 (GalNAc)1 (GlcNAc)1 (LFuc)1.
KEGG glycan G07108

Cross-references:
CCSD
:
915
916
2638
3719
3962
6242
6243
6244
6318
18334
19915
20488
24041
24588
40922
GlyTouCan:
G10581YA
JCGGDB:
JCGG-STR012958
